MAML2 (mastermind like transcriptional coactivator 2)
Homo sapiens, CollecTRI

Content: signed transcription factor to target gene interactions collected from curated and text-mined resources

Activated targets (2):
- HES1 (hes family bHLH transcription factor 1): SIGNOR; PMID 12386158
- NOTCH1 (notch receptor 1): SIGNOR; PMID 12370315
